EC 5.1.1.25: N-acetyl-D-glutamate racemase

Class: Isomerases (EC 5.-.-.-) > Racemases and epimerases (EC 5.1.-.-) > Acting on amino acids and derivatives (EC 5.1.1.-)
Reaction catalysed:
- N-acetyl-D-glutamate = N-acetyl-L-glutamate
Rhea reactions: N-acetyl-D-glutamate = N-acetyl-L-glutamate (RHEA:76499)
Comments:
- The enzyme, present in bacteria and archaea, participates in a pathway for the degradation of D-glutamate.
Cofactors recorded on its proteins: Mg(2+) (1)
Pathways recorded on its proteins:
- Amino-acid degradation (1)

Swiss-Prot proteins (1 in 1 organisms):
- Pseudoalteromonas sp: dgcA (P0DXZ2)
